An enzyme

## Reaction
(1) 2 GDP-alpha-D-mannose + [alpha-D-Man-(1->3)-alpha-D-Man-(1->3)-alpha-D-Man-(1->2)-alpha-D-Man-(1->2)]n-alpha-D-Man-(1->3)-alpha-D-Man-(1->3)-alpha-D-Man-(1->3)-alpha-D-GlcNAc-diphospho-ditrans,octacis-undecaprenol = 2 GDP + alpha-D-Man-(1->2)-alpha-D-Man-(1->2)-[alpha-D-Man-(1->3)-alpha-D-Man-(1->3)-alpha-D-Man-(1->2)-alpha-D-Man-(1->2)]n-alpha-D-Man-(1->3)-alpha-D-Man-(1->3)-alpha-D-Man-(1->3)-alpha-D-GlcNAc-diphospho-ditrans,octacis-undecaprenol
(2) 2 GDP-alpha-D-mannose + alpha-D-Man-(1->2)-alpha-D-Man-(1->2)-[alpha-D-Man-(1->3)-alpha-D-Man-(1->3)-alpha-D-Man-(1->2)-alpha-D-Man-(1->2)]n-alpha-D-Man-(1->3)-alpha-D-Man-(1->3)-alpha-D-Man-(1->3)-alpha-D-GlcNAc-diphospho-ditrans,octacis-undecaprenol = 2 GDP + [alpha-D-Man-(1->3)-alpha-D-Man-(1->3)-alpha-D-Man-(1->2)-alpha-D-Man-(1->2)]n+1-alpha-D-Man-(1->3)-alpha-D-Man-(1->3)-alpha-D-Man-(1->3)-alpha-D-GlcNAc-diphospho-ditrans,octacis-undecaprenol

## Reactions in KEGG
2 GDP-mannose + [alpha-D-Man-(1->3)-alpha-D-Man-(1->3)-alpha-D-Man-(1->2)-alpha-D-Man-(1->2)]n-alpha-D-Man-(1->3)-alpha-D-Man-(1->3)-alpha-D-Man-(1->3)-alpha-D-GlcNAc-diphospho-ditrans,octacis-undecaprenol <=> 2 GDP + alpha-D-Man-(1->2)-alpha-D-Man-(1->2)-[alpha-D-Man-(1->3)-alpha-D-Man-(1->3)-alpha-D-Man-(1->2)-alpha-D-Man-(1->2)]n-alpha-D-Man-(1->3)-alpha-D-Man-(1->3)-alpha-D-Man-(1->3)-alpha-D-GlcNAc-diphospho-ditrans,octacis-undecaprenol (R12525)
2 GDP-mannose + alpha-D-Man-(1->2)-alpha-D-Man-(1->2)-[alpha-D-Man-(1->3)-alpha-D-Man-(1->3)-alpha-D-Man-(1->2)-alpha-D-Man-(1->2)]n-alpha-D-Man-(1->3)-alpha-D-Man-(1->3)-alpha-D-Man-(1->3)-alpha-D-GlcNAc-diphospho-ditrans,octacis-undecaprenol <=> 2 GDP + [alpha-D-Man-(1->3)-alpha-D-Man-(1->3)-alpha-D-Man-(1->2)-alpha-D-Man-(1->2)]n-alpha-D-Man-(1->3)-alpha-D-Man-(1->3)-alpha-D-Man-(1->3)-alpha-D-GlcNAc-diphospho-ditrans,octacis-undecaprenol (R12526)

## Substrates
GDP-alpha-D-mannose; [alpha-D-Man-(1->3)-alpha-D-Man-(1->3)-alpha-D-Man-(1->2)-alpha-D-Man-(1->2)]n-alpha-D-Man-(1->3)-alpha-D-Man-(1->3)-alpha-D-Man-(1->3)-alpha-D-GlcNAc-diphospho-ditrans,octacis-undecaprenol; alpha-D-Man-(1->2)-alpha-D-Man-(1->2)-[alpha-D-Man-(1->3)-alpha-D-Man-(1->3)-alpha-D-Man-(1->2)-alpha-D-Man-(1->2)]n-alpha-D-Man-(1->3)-alpha-D-Man-(1->3)-alpha-D-Man-(1->3)-alpha-D-GlcNAc-diphospho-ditrans,octacis-undecaprenol

## Products
GDP; alpha-D-Man-(1->2)-alpha-D-Man-(1->2)-[alpha-D-Man-(1->3)-alpha-D-Man-(1->3)-alpha-D-Man-(1->2)-alpha-D-Man-(1->2)]n-alpha-D-Man-(1->3)-alpha-D-Man-(1->3)-alpha-D-Man-(1->3)-alpha-D-GlcNAc-diphospho-ditrans,octacis-undecaprenol; [alpha-D-Man-(1->3)-alpha-D-Man-(1->3)-alpha-D-Man-(1->2)-alpha-D-Man-(1->2)]n+1-alpha-D-Man-(1->3)-alpha-D-Man-(1->3)-alpha-D-Man-(1->3)-alpha-D-GlcNAc-diphospho-ditrans,octacis-undecaprenol

The enzyme described above: polymannosyl GlcNAc-diphospho-ditrans,octacis-undecaprenol 2,3-alpha-mannosylpolymerase
EC 2.4.1.371
Class: Transferases > Glycosyltransferases > Hexosyltransferases
Systematic name: GDP-alpha-D-mannose:alpha-D-Man-(1->2)-alpha-D-Man-(1->2)-[alpha-D-Man-(1->3)-alpha-D-Man-(1->3)-alpha-D-Man-(1->2)-alpha-D-Man-(1->2)]n-alpha-D-Man-(1->3)-alpha-D-Man-(1->3)-alpha-D-Man-(1->3)-alpha-D-GlcNAc-diphospho-ditrans,octacis-undecaprenol 2,3-alpha-mannosyltransferase (configuration-retaining)
Also called: WbdA

## Comment
The enzyme is involved in the biosynthesis of polymannose O-polysaccharide in the outer leaflet of the membrane of Escherichia coli serotype O9a. The enzymes consists of two domains that are responsible for the 1->2 and 1->3 linkages, respectively.

## Orthologs
O-antigen biosynthesis alpha-1,2-mannosyltransferase (wbdA, mtfA, K12993)
O-antigen biosynthesis alpha-1,2-mannosyltransferase (wbdA, K24658)

## History
EC 2.4.1.371 created 2019

## References
Greenfield LK et al. Biosynthesis of the polymannose lipopolysaccharide O-antigens from Escherichia coli serotypes O8 and O9a requires a unique combination of single- and multiple-active site mannosyltransferases. J Biol Chem 287:35078-91 (2012) PMID:22875852
Greenfield LK et al. Domain organization of the polymerizing mannosyltransferases involved in synthesis of the Escherichia coli O8 and O9a lipopolysaccharide O-antigens. J Biol Chem 287:38135-49 (2012) PMID:22989876
Liston SD et al. Domain interactions control complex formation and polymerase specificity in the biosynthesis of the Escherichia coli O9a antigen. J Biol Chem 290:1075-85 (2015) PMID:25422321
